Organism: Sinorhizobium medicae (strain WSM419) (Ensifer medicae)

Member: D-alanine--D-alanine ligase, gene ddl (Smed_2077), UniProt A6UB80, EC 6.3.2.4
  2 D-alanine + ATP = D-alanyl-D-alanine + ADP + phosphate + H(+) [RHEA:11224]
  Cofactors: Mg(2+), Mn(2+)
  Location: Cytoplasm
  Function: Cell wall formation.
  Evidence for the pathway: by sequence model
Member: Phospho-N-acetylmuramoyl-pentapeptide-transferase, gene mraY (Smed_2085), UniProt A6UB88, EC 2.7.8.13
  UDP-N-acetyl-alpha-D-muramoyl-L-alanyl-gamma-D-glutamyl-meso-2,6-diaminopimeloyl-D-alanyl-D-alanine + di-trans,octa-cis-undecaprenyl phosphate = di-trans,octa-cis-undecaprenyl diphospho-N-acetyl-alpha-D-muramoyl-L-alanyl-D-glutamyl-meso-2,6-diaminopimeloyl-D-alanyl-D-alanine + UMP [RHEA:28386]
  Cofactors: Mg(2+)
  Location: Cell inner membrane; Multi-pass membrane protein
  Evidence for the pathway: by sequence model
Member: UDP-N-acetylglucosamine 1-carboxyvinyltransferase, gene murA (Smed_0206), UniProt A6U5Y5, EC 2.5.1.7
  phosphoenolpyruvate + UDP-N-acetyl-alpha-D-glucosamine = UDP-N-acetyl-3-O-(1-carboxyvinyl)-alpha-D-glucosamine + phosphate [RHEA:18681]
  Location: Cytoplasm
  Evidence for the pathway: by sequence model
Member: UDP-N-acetylenolpyruvoylglucosamine reductase, gene murB (Smed_2080), UniProt A6UB83, EC 1.3.1.98
  UDP-N-acetyl-alpha-D-muramate + NADP(+) = UDP-N-acetyl-3-O-(1-carboxyvinyl)-alpha-D-glucosamine + NADPH + H(+) [RHEA:12248]
  Cofactors: FAD
  Location: Cytoplasm
  Function: Cell wall formation.
  Evidence for the pathway: by sequence model
Member: UDP-N-acetylmuramate--L-alanine ligase, gene murC (Smed_2081), UniProt A6UB84, EC 6.3.2.8
  UDP-N-acetyl-alpha-D-muramate + L-alanine + ATP = UDP-N-acetyl-alpha-D-muramoyl-L-alanine + ADP + phosphate + H(+) [RHEA:23372]
  Location: Cytoplasm
  Evidence for the pathway: by sequence model
Member: UDP-N-acetylglucosamine--N-acetylmuramyl-(pentapeptide) pyrophosphoryl-undecaprenol N-acetylglucosamine transferase, gene murG (Smed_2082), UniProt A6UB85, EC 2.4.1.227
  di-trans,octa-cis-undecaprenyl diphospho-N-acetyl-alpha-D-muramoyl-L-alanyl-D-glutamyl-meso-2,6-diaminopimeloyl-D-alanyl-D-alanine + UDP-N-acetyl-alpha-D-glucosamine = di-trans,octa-cis-undecaprenyl diphospho-[N-acetyl-alpha-D-glucosaminyl-(1->4)]-N-acetyl-alpha-D-muramoyl-L-alanyl-D-glutamyl-meso-2,6-diaminopimeloyl-D-alanyl-D-alanine + UDP + H(+) [RHEA:31227]
  Location: Cell inner membrane; Peripheral membrane protein; Cytoplasmic side
  Evidence for the pathway: by sequence model
Member: Glutamate racemase, gene murI (Smed_1516), UniProt A6U9N0, EC 5.1.1.3
  L-glutamate = D-glutamate [RHEA:12813]
  Function: Provides the (R)-glutamate required for cell wall biosynthesis.
  Evidence for the pathway: by sequence model

Pathway: peptidoglycan biosynthesis (cell wall biogenesis) in Sinorhizobium medicae (strain WSM419) (Ensifer medicae).
